DTTP biosynthesis in Methanocaldococcus jannaschii (strain ATCC 43067 / DSM 2661 / JAL-1 / JCM 10045 / NBRC 100440) (Methanococcus jannaschii)

Class: Pyrimidine metabolism

Member: Thymidylate synthase, gene MJ0757, UniProt Q58167, EC 2.1.1.-
  Function: Is able to catalyze the biosynthesis of dTMP using dUMP, tetrahydrofolate and formaldehyde in vitro, i.e. a reaction equivalent to that catalyzed by bacterial thymidylate synthases (EC 2.1.1.45). However, M.jannaschii like most methanogenic Archaea lacks folates, thus the physiological cosubstrate is unknown but is likely one of the non-methylated methanopterin biosynthetic intermediates.
Member: Putative thymidylate synthase, gene thyA (MJ0511), UniProt Q57931, EC 2.1.1.-
  Location: Cytoplasm
  Function: May catalyze the biosynthesis of dTMP using an unknown cosubstrate.
  Evidence for the pathway: by sequence model
